Ccdc134 (MGI:MGI:1923707)
GO-CAM causal activity model. Organism: Mus musculus.

Annotated activities:
- Ccdc134 acts causally upstream of or within ventricular system development (occurs in future brain) [PMID 29115376]
- Ccdc134 acts causally upstream of or within embryonic hemopoiesis [PMID 29115376]
- Ccdc134 acts causally upstream of or within angiogenesis [PMID 29115376]
- Ccdc134 acts causally upstream of or within embryonic liver development (occurs in liver) [PMID 29115376]
- Ccdc134 acts causally upstream of or within placenta development (occurs in placenta) [PMID 29115376]
- Ccdc134 has no recorded molecular function [GO_REF:0000015]